Colchicine inhibits pressure-induced tumor cell implantation within surgical wounds and enhances tumor-free survival in mice
Colchicine inhibits pressure-induced tumor cell implantation within surgical wounds and enhances tumor-free survival in mice. David H. Craig, et al. J Clin Invest. 2008 Sep 2;118(9):3170-3180. PMC2515382, F9

Increased extracellular pressure appears to activate FAK through a complex dual pathway requiring an intact cytoskeleton and paxillin as well as cytoskeleton-independent activation of Src and PI3K. FAK is activated through phosphorylation at its Y397 and Y576 residues and in turn supports pressure-induced Akt S473 phosphorylation. Phosphorylated FAK localizes to β1-integrin heterodimers in an Akt-dependent manner, resulting in integrin activation and increased substrate binding affinity.

Text mining of the figure suggests these Homo sapiens genes: SRC, FGR, FYN, YES1, PIK3CA, PIK3CB, PIK3CD, PIK3CG, PIK3R3, PIK3R4, PIK3R5, PIK3R6, PIK3R1, PIK3R2, AKT1, AKT2, AKT3, PTK2
